MNXR159447: Lipase, Extracellular, Formation of 1-Stearoylglycerol

Reaction: 1-octadecanoylglycerol + Rtotal c = Diacylglycerol (homo sapiens) + H2O
Not balanced or not checked.
Compounds:
- 1-octadecanoylglycerol (MNXM730611; chebi:75555), C21H42O4, charge 0, SMILES CCCCCCCCCCCCCCCCCC(=O)OCC(O)CO
- Rtotal c (MNXM739608; biggM:Rtotal), CO2*, charge -1, SMILES [*]C(=O)[O-]
- Diacylglycerol (homo sapiens) (MNXM738565; biggM:dag_hs), C47H68O5, charge 0, SMILES CCC=CC/C=C\C/C=C\C/C=C\C/C=C\CC=CCCC(=O)OC[C@H](CO)OC(=O)CC/C=C\C/C=C\C/C=C\C/C=C\C/C=C\C/C=C\CC
- H2O (WATER; mnx:WATER), H2O, charge 0, SMILES [H]O[H]

The same reaction in each source database:
- BiGG LPS6e (Lipase, Extracellular, Formation of 1-Stearoylglycerol): H+ + Rtotal c + 1-Stearoylglycerol = H2O H2O + Diacylglycerol (homo sapiens)
